a 5'-end (5'-triphosphoguanosine)-(ribonucleoside) in mRNA (cpd43132) in ModelSEED biochemistry

Formed in:
- GTP + H+ + a 5'-end diphospho-ribonucleoside in mRNA <=> PPi + a 5'-end (5'-triphosphoguanosine)-(ribonucleoside) in mRNA (rxn56218)
- 2 H+ + N(epsilon)-GMP-L-lysyl-[protein] + a 5'-end diphospho-ribonucleoside in mRNA <=> a 5'-end (5'-triphosphoguanosine)-(ribonucleoside) in mRNA + L-lysyl-[protein] (rxn56219)
Consumed in:
- S-Adenosyl-L-methionine + a 5'-end (5'-triphosphoguanosine)-(ribonucleoside) in mRNA <=> S-Adenosyl-homocysteine + a 5'-end (N(7)-methyl 5'-triphosphoguanosine)-ribonucleoside in mRNA (rxn56217)